MNXR194868: inositol 3-kinase

Reaction: 1D-myo-Inositol monophosphate (MNXM1137243) + ADP (MNXM40333) = ATP (MNXM3) + inositol (MNXM727692)
Not balanced or not checked.
Compounds:
- 1D-myo-Inositol monophosphate (MNXM1137243; sabiorkM:31549)
- ADP (MNXM40333; chebi:456216), C10H12N5O10P2, charge -3, SMILES NC1=NC=NC2=C1N=CN2[C@@H]1O[C@H](COP(=O)([O-])OP(=O)([O-])[O-])[C@@H](O)[C@H]1O
- ATP (MNXM3; chebi:30616), C10H12N5O13P3, charge -4, SMILES NC1=NC=NC2=C1N=CN2[C@@H]1O[C@H](COP(=O)([O-])OP(=O)([O-])OP(=O)([O-])[O-])[C@@H](O)[C@H]1O
- inositol (MNXM727692; chebi:24848), C6H12O6, charge 0, SMILES OC1C(O)C(O)C(O)C(O)C1O
EC numbers: 2.7.1.64 (inositol 3-kinase)

The same reaction in each source database:
- SABIO-RK 15425: ATP + myo-Inositol = ADP + 1D-myo-Inositol monophosphate
